# Thioredoxin reductase 3 (gene trxr3, UniProt Q9GKW9, BMDBP00898)

Organism: Bos taurus
Type: enzyme
General function: Energy production and conversion

## Associated metabolites
NADPH; FAD